Medrogestone (USAN/INN)
KEGG drug D04885

Properties
* Formula: C23H32O2
* Exact mass: 340.2402
* Mol weight: 340.50

Efficacy
* Replenisher (progesterone), Progesterone receptor agonist

Targets
* NR3C3 (PGR)

Pathways of the targets
* Oocyte meiosis (hsa04114)
* Progesterone-mediated oocyte maturation (hsa04914)
* Estrogen signaling pathway (hsa04915)

Interactions
* Drug interaction

Class
* Hormonal agent
* DG02004  Progesterone
* DG01666  Progesterone receptor agonist

Classification
* Anatomical Therapeutic Chemical (ATC) classification > G GENITO URINARY SYSTEM AND SEX HORMONES > G03 SEX HORMONES AND MODULATORS OF THE GENITAL SYSTEM > G03D PROGESTOGENS > G03DB Pregnadien derivatives > G03DB03 Medrogestone
* Drug groups > Hormonal agent > DG02004  Progesterone
* Drug groups > Hormonal agent > DG01666  Progesterone receptor agonist
* Target-based classification of drugs > Nuclear receptors > Estrogen like receptors > 3-Ketosteroid receptor > NR3C3 (PGR)

Comment
* Progestin, Pregnadien derivative
* ATC code: G03DB03

Cross-references
* CAS: 977-79-7
* PubChem: 47206649
* LigandBox: D04885
* J-GLOBAL: J7.206K
